MNXR152849: acetyl-CoA:[acyl-carrier-protein] S-acetyltransferase

Reaction: acetyl-CoA (MNXM1104266) + ACP (MNXM740696) = CoA (MNXM727276) + Acetyl-ACP (MNXM727677)
Not balanced or not checked.
Compounds:
- acetyl-CoA (MNXM1104266; chebi:57288), C23H34N7O17P3S, charge -4, SMILES CC(=O)SCCNC(=O)CCNC(=O)[C@H](O)C(C)(C)COP(=O)([O-])OP(=O)([O-])OC[C@H]1O[C@@H](N2C=NC3=C2N=CN=C3N)[C@H](O)[C@@H]1OP(=O)([O-])[O-]
- ACP (MNXM740696; seedM:cpd11493)
- CoA (MNXM727276; chebi:57287), C21H32N7O16P3S, charge -4, SMILES CC(C)(COP(=O)([O-])OP(=O)([O-])OC[C@H]1O[C@@H](N2C=NC3=C2N=CN=C3N)[C@H](O)[C@@H]1OP(=O)([O-])[O-])[C@@H](O)C(=O)NCCC(=O)NCCS
- Acetyl-ACP (MNXM727677; seedM:cpd11494)
EC numbers: 2.3.1.179 (beta-ketoacyl-[acyl-carrier-protein] synthase II); 2.3.1.180 (beta-ketoacyl-[acyl-carrier-protein] synthase III); 2.3.1.38 ([acyl-carrier-protein] S-acetyltransferase); 2.3.1.85 (fatty-acid synthase system); 2.3.1.86 (fatty-acyl-CoA synthase system)

The same reaction in each source database:
- ModelSEED rxn05349 (acetyl-CoA:[acyl-carrier-protein] S-acetyltransferase; 3-oxoacyl-[acyl-carrier-protein] synthase III, beta-ketoacyl-ACP synthase III / 3-ketoacyl-acyl carrier protein synthase III (KAS III); ACAT; Acetyl-CoA ACP transacylase; Acetyl-CoAACPtransacylase; R01624; [ACP]acetyltransferase; [acyl-carrier-protein] S-acetyltransferase; [acyl-carrier-protein]acetyltransferase; acetyl coenzyme A-acyl-carrier-protein transacylase; acetyl-CoA:[acyl-carrier protein] S-acetyltransferase): Acetyl-CoA + ACP = CoA + Acetyl-ACP
- ModelSEED rxn30336 (Acetyl-CoA ACP transacylase; 3-oxoacyl-[acyl-carrier-protein] synthase III, beta-ketoacyl-ACP synthase III / 3-ketoacyl-acyl carrier protein synthase III (KAS III); ACAT; ACOATAm; Acetyl-CoAACPtransacylase; [ACP]acetyltransferase; [acyl-carrier-protein] S-acetyltransferase; [acyl-carrier-protein]acetyltransferase; acetyl coenzyme A-acyl-carrier-protein transacylase; acetyl-CoA:[acyl-carrier protein] S-acetyltransferase; acetyl-CoA:[acyl-carrier-protein] S-acetyltransferase): Acetyl-CoA + ACP = CoA + Acetyl-ACP
- ModelSEED rxn31225 (3-oxoacyl-[acyl-carrier-protein] synthase III, chloroplast / beta-ketoacyl-ACP synthase III / 3-ketoacyl-acyl carrier protein synthase III (KAS III); 3-oxoacyl-[acyl-carrier-protein] synthase III, beta-ketoacyl-ACP synthase III / 3-ketoacyl-acyl carrier protein synthase III (KAS III); ACAT; Acetyl-CoA ACP transacylase; Acetyl-CoAACPtransacylase; R_R01624_p; [ACP]acetyltransferase; [acyl-carrier-protein] S-acetyltransferase; [acyl-carrier-protein]acetyltransferase; acetyl coenzyme A-acyl-carrier-protein transacylase; acetyl-CoA:[acyl-carrier protein] S-acetyltransferase; acetyl-CoA:[acyl-carrier-protein] S-acetyltransferase): Acetyl-CoA + ACP = CoA + Acetyl-ACP
